MYO5A (Homo sapiens): relations recorded in Comparative Toxicogenomics Database
This database curates links between chemicals and genes. Its gene-to-gene pairs are inferred by rule, often only because both genes are linked to the same chemical, so the cited papers may not show a direct effect.

MYO5A has its expression controlled by INS [PMID 28628672]; NOG [PMID 27188386].
MYO5A has its state changed by AQP7 [PMID 11972053, 32406909]; AQP9 [PMID 11972053, 19341753, 32406909]; AS3MT [PMID 28537708, 32406909]; CTSL [PMID 23968587, 32406909]; GSTO1 [PMID 16930657, 32406909]; PNP [PMID 12928150, 19248796, 32406909]; SLCO1B1 [PMID 16479312, 32406909].
MYO5A is affected by 17beta-estradiol [PMID 22574217]; 2-palmitoylglycerol [PMID 37199045]; 3-isobutyl-1-methyl-7H-xanthine [PMID 28628672]; 4,4'-sulfonyldiphenol [PMID 28628672]; Arsenic [PMID 25304211]; CGP 52608 [PMID 28238834]; Copper [PMID 20971185]; Enterolactone [PMID 19167446]; Resveratrol [PMID 19167446, 23557933]; aflatoxin B1 [PMID 30157460]; all-trans-retinoic acid [PMID 17098229]; aristolochic acid A [PMID 33212167]; arsenite(3-) [PMID 32406909]; asbestos [PMID 17297452]; benzo[a]pyrene [PMID 27901495]; bisphenol A [PMID 28628672, 31601247]; bisphenol F [PMID 28628672]; caffeine [PMID 35688186]; carbamazepine [PMID 25979313]; cisplatin [PMID 27392435]; cobalt dichloride [PMID 19320972]; coumarin [PMID 35688186]; coumestrol [PMID 19167446]; dexamethasone [PMID 28628672]; dorsomorphin [PMID 27188386].
MYO5A is affected by endosulfan [PMID 26615145]; flavone [PMID 14750173]; formaldehyde [PMID 23649840]; fragrance [PMID 24768652]; geldanamycin [PMID 26705709]; indometacin [PMID 28628672]; mercury dichloride [PMID 27188386]; nickel atom [PMID 25583101]; paracetamol [PMID 22230336]; quercetin [PMID 15221776]; ribonucleotide; silicon dioxide [PMID 34973136]; sodium dichromate [PMID 17685462]; sunitinib [PMID 31533062]; tamoxifen [PMID 17098229]; temozolomide [PMID 31758290]; tert-butyl hydroperoxide [PMID 15336504]; thimerosal [PMID 27188386]; urethane [PMID 28818685]; valproic acid [PMID 17292431, 23179753, 25979313, 26272509, 27188386, 29154799]; vorinostat [PMID 27188386].
MYO5A is in a complex with G3BP1; RORA.